EC 3.5.5.1: nitrilase (BRENDA) (part 2 of 8)
Reaction: A nitrile + 2 H2O = a carboxylate + NH3

Brady, D.; Beeton, A.; Zeevaart, J.; Kgaje, C.; van Rantwijk, F.; Sheldon, R.A. Characterisation of nitrilase and nitrile hydratase biocatalytic systems (2004), Appl. Microbiol. Biotechnol., 64, 76-85.
Organisms: Rhodococcus sp., Rhodococcus sp. Novo SP361
Reaction and mechanism: a nitrile + 2 H2O = a carboxylate + NH3 (acts on a wide range of aromatic nitriles including (indole-3-yl)-acetonitrile, and also on some aliphatic nitriles, and on the corresponding acid amines) [Rhodococcus sp.]
Substrates and products: 3-hydroxy-3-phenylpropionitrile + H2O -> 3-hydroxy-3-phenylpropionic acid + NH3 (beta-substituted substrate) [Rhodococcus sp., Rhodococcus sp. Novo SP361]; substrate specificity profile, enzyme also catalyzes the synthesis of a range of alpha-hydroxy carboxylic acids or amides from aldehydes in presence of cyanide [Rhodococcus sp., Rhodococcus sp. Novo SP361]
Application: synthesis (enzyme can be used as a biocatalyst for the synthesis of a range of alpha-hydroxy carboxylic acids or amides from aldehydes in presence of cyanide, halting of the reaction at the amide intermediate by use of specific inhibitors is possible) [Rhodococcus sp.]
Names used: nitrile hydratase/amidase [Rhodococcus sp.]

Brenner, C. Catalysis in the nitrilase superfamily (2002), Curr. Opin. Struct. Biol., 12, 775-782.
Organisms: Arabidopsis thaliana, Homo sapiens
Protein: NIT1 (P32961) (isozyme NIT1) [Arabidopsis thaliana]; NIT1 (Q86X76) [Homo sapiens]
Reaction and mechanism: a nitrile + 2 H2O = a carboxylate + NH3 (enzyme structure and reaction mechanism) [Arabidopsis thaliana, Homo sapiens]
Substrates and products: phenylpropionitrile + 2 H2O -> phenylpropionic acid + NH3 [Arabidopsis thaliana]
Names used: auxin-producing nitrilase [Arabidopsis thaliana]; humanNIT1 [Homo sapiens]; enzyme belong to branch 10 of the nitrilase superfamily, overview [Homo sapiens]; the enzyme belong to the nitrilase superfamily, branch 1.1 auxin-producing nitrilase, overview [Arabidopsis thaliana]; NIT1 [Arabidopsis thaliana]

Vorwerk, S.; Biernacki, S.; Hillebrand, H.; Janzik, I.; Muller, A.; Weiler, E.W.; Piotrowski, M. Enzymatic characterization of the recombinant Arabidopsis thaliana nitrilase subfamily encoded by the NIT2/NIT1/NIT3-gene cluster (2001), Planta, 212, 508-516.
Organisms: Arabidopsis thaliana
Protein: NIT1 (P32961), NIT2 (P32962), NIT3 (P46010) (NIT1 (P32961): isozyme NIT1; NIT2 (P32962): isozyme NIT2; NIT3 (P46010): isozyme NIT3)
Reaction and mechanism: a nitrile + 2 H2O = a carboxylate + NH3 (Cys179 is essential for catalytic activity); a nitrile + 2 H2O = a carboxylate + NH3 (Cys186 is essential for catalytic activity)
Natural substrates and products: isozyme NIT2 might be involved in supplying indole-3-acetic acid during seed development rather than during stratification
Substrates and products: (methylthio)acetonitrile + H2O -> 2-(methylthio)acetic acid + NH3; (methylthio)acetonitrile + H2O -> (methylthio)acetic acid + NH3; (phenylthio)acetonitrile + H2O -> 2-(phenylthio)acetic acid + NH3; 1-(cyanoacetyl)pyrrolidine + H2O -> ? + NH3 (low activity); 2-cyanopyridine + 2 H2O -> pyridine 2-carboxylic acid + NH3 (low activity); 3-cyanopyridine + 2 H2O -> pyridine 3-carboxylic acid + NH3 (low activity); 3-hydroxypropionitrile + H2O -> 3-hydroxypropanoate + NH3 (very low activity); 3-hydroxypropionitrile + H2O -> 3-hydroxypropanoate + NH3 (low activity); 4-hydroxybenzylcyanide + H2O -> 4-hydroxybenzoic acid + NH3 (low activity); 4-phenylbutyronitrile + H2O -> 4-phenylbutyric acid + NH3; allyl cyanide + H2O -> prop-2-enoic acid + NH3; allyl cyanide + H2O -> prop-2-enoic acid + NH3 (high activity); chloroacetonitrile + H2O -> chloroacetic acid + NH3 (low activity); cyclopropanecarbonitrile + H2O -> cyclopropanecarboxylic acid + NH3; indole-3-acetonitrile + H2O -> indole-3-acetic acid + NH3 (low activity); broad substrate specificity, overview; phenylacetonitrile + 2 H2O -> phenylacetate + NH3; phenylacetonitrile + 2 H2O -> phenylacetic acid + NH3 (low activity); phenylbutyronitrile + H2O -> phenylbutyric acid + NH3; phenylbutyronitrile + H2O -> phenylbutyric acid + NH3 (high activity); phenylpropionitrile + 2 H2O -> phenylpropionic acid + NH3 (best substrate); propionitrile + H2O -> propionic acid + NH3; propionitrile + H2O -> propionic acid + NH3 (low activity)
KM: 0.07 mM for phenylbutyronitrile (pH 8.0, 30°C, isozyme NIT3); 0.08 mM for phenylbutyronitrile (pH 8.0, 30°C, isozyme NIT1); 0.09 mM for phenylbutyronitrile (pH 8.0, 30°C, isozyme NIT2); 0.14 mM for phenylacetonitrile (pH 8.0, 30°C, isozyme NIT1); 0.22 mM for phenylpropionitrile (pH 8.0, 30°C, isozyme NIT1); 0.23 mM for phenylacetonitrile (pH 8.0, 30°C, isozyme NIT3); 0.42 mM for phenylpropionitrile (pH 8.0, 30°C, isozyme NIT3); 0.43 mM for phenylpropionitrile (pH 8.0, 30°C, isozyme NIT2); 0.6 mM for allyl cyanide (pH 8.0, 30°C, isozyme NIT1); 0.88 mM for (methylthio)acetonitrile (pH 8.0, 30°C, isozyme NIT1); 1 mM for phenylacetonitrile (pH 8.0, 30°C, isozyme NIT2); 1.09 mM for (methylthio)acetonitrile (pH 8.0, 30°C, isozyme NIT2); 1.31 mM for (methylthio)acetonitrile (pH 8.0, 30°C, isozyme NIT3); 2.09 mM for allyl cyanide (pH 8.0, 30°C, isozyme NIT3); 6.27 mM for allyl cyanide (pH 8.0, 30°C, isozyme NIT2); 7.4 mM for indole-3-acetonitrile (pH 8.0, 30°C, isozyme NIT2); 11.1 mM for indole-3-acetonitrile (pH 8.0, 30°C, isozyme NIT1); 30.1 mM for indole-3-acetonitrile (pH 8.0, 30°C, isozyme NIT3)
Source tissue: embryo (predominant isoform NIT2 in developing embryos); seed (predominant isoform NIT2 in germinating seeds)
Variants: C179A (site-directed mutagenesis, completely inactive mutant, determined with substrate indole-3-acetonitrile); C179N (site-directed mutagenesis, completely inactive mutant, determined with substrate indole-3-acetonitrile); C180A (site-directed mutagenesis, completely inactive mutant, determined with substrate indole-3-acetonitrile); C180N (site-directed mutagenesis, completely inactive mutant, determined with substrate indole-3-acetonitrile); C186A (site-directed mutagenesis, completely inactive mutant, determined with substrate indole-3-acetonitrile); C186N (site-directed mutagenesis, completely inactive mutant, determined with substrate indole-3-acetonitrile)
pH optimum: pH optimum at about neutral pH
Temperature optimum: 15 °C (with substrate indole-3-acetonitrile); 30 °C (about); 35-40 °C (with substrate phenylpropionitrile)
Names used: NIT2; NIT3

Wieser, M.; Heinzmann, K.; Kiener, A. Bioconversion of 2-cyanopyrazine to 5-hydroxypyrazine-2-carboxylic acid with Agrobacterium sp. DSM 6336 (1997), Appl. Microbiol. Biotechnol., 48, 174-180.
Organisms: Agrobacterium sp.
Protein: DSM 6336
Substrates and products: 2-cyanopyrazine + H2O -> pyrazine-2-carboxylic acid + NH3
Temperature range: 15-45 °C

Petersen, M.; Kiener, A. Biocatalysis - preparation and functionalization of N-heterocycles (1999), Green Chem., 2, 99-106.
Organisms: Alcaligenes faecalis
Protein: DSM 6335
Substrates and products: 2-cyanopyridine + 2 H2O -> picolinic acid + NH3
pH optimum: 7
Temperature optimum: 30 °C

Banerjee, A.; Kaul, P.; Banerjee, U.C. Enhancing the catalytic potential of nitrilase from Pseudomonas putida for stereoselective nitrile hydrolysis (2006), Appl. Microbiol. Biotechnol., 72, 77-87.
Organisms: Pseudomonas putida
Protein: MTCC 5110
Substrates and products: mandelonitrile + 2 H2O -> (R)-mandelic acid + NH3 (stereoselective nitrilase)
Stability: efficient biocatalyst recycling is achieved as a result of immobilization with immobilized cells exhibiting 88% conversion even after 20 batch recycles
Application: synthesis (production of (R)-mandelic acid from racemic mandelonitrile using free and immobilized cells of Pseudomonas putida)

Mustacchi, R.; Knowles, C.J.; Li, H.; Dalrymple, I.; Sunderland, G.; Skibar, W.; Jackman, S.A. The effect of whole cell immobilisation on the biotransformation of benzonitrile and the use of direct electric current for enhanced product removal (2005), Biotechnol. Bioeng., 91, 436-440.
Organisms: Rhodococcus rhodochrous
Substrates and products: benzonitrile + 2 H2O -> benzoic acid + NH3
Application: synthesis (biotransformation of benzonitrile to benzoic acid. The effect of whole cell immobilisation on the biotransformation of benzonitrile and the use of direct electric current for enhanced product removal)

Vejvoda, V.; Kaplan, O.; Klozova, J.; Masak, J.; Cejkova, A.; Jirku, V.; Stloukal, R.; Martinkova, L. Mild hydrolysis of nitriles by Fusarium solani strain O1 (2006), Folia Microbiol. (Praha), 51, 251-256.
Organisms: Fusarium solani, Fusarium solani O1
Substrates and products: benzonitrile + 2 H2O -> benzoic acid + NH3 [Fusarium solani, Fusarium solani O1]; isonicotinonitrile + H2O -> isonicotinic acid + NH3 [Fusarium solani, Fusarium solani O1]
Source tissue: mycelium (high levels of aromatic nitrilase is induced after transfer of the mycelium from a rich medium into a medium with 20 mM picolinonitrile) [Fusarium solani]
pH optimum: 7 (soluble enzyme) [Fusarium solani]; 9-10 (immobilized enzyme) [Fusarium solani]
pH range: 5-10 (pH 5.0: about 40% of maximal activity, pH 10.0: about 75% of maximal activity) [Fusarium solani]; 6-11.5 (pH 6.0: about 55% of maximal activity, immobilized enzyme, pH 11.5: about 50% of maximal activity) [Fusarium solani]
Temperature optimum: 45 °C (soluble and immobilized enzyme) [Fusarium solani]
Temperature range: 30-55 °C (30°C: about 50% of maximal activity, 55°C: about 50% of maximal activitysoluble enzyme) [Fusarium solani]; 30-55 °C (35°C: about 40% of maximal activity, 55°C: about 40% of maximal activity, immobilized enzyme) [Fusarium solani]
Thermal stability: 45 °C (half tome: 4.5 h) [Fusarium solani]

Kabaivanova, L.; Dobreva, E.; Dimitrov, P.; Emanuilova, E. Immobilization of cells with nitrilase activity from a thermophilic bacterial strain (2005), J. Ind. Microbiol. Biotechnol., 32, 7-11.
Organisms: Bacillus sp. (in: Bacteria), Bacillus sp. (in: Bacteria) UG-5B
Protein: UG-5B [Bacillus sp. (in: Bacteria), Bacillus sp. (in: Bacteria) UG-5B]
Stability: for immobilization of cells with nitrilase activity a variety of sol-gel silica hybrids are tested for entrapment and adsorption of bacterial cells as well as chemical binding on polysulphone membranes. Activation of the matrix surface with formaldehyde leads to an increase in immobilization efficiency and operational stability of the biocatalyst. Among the supports screened, membranes give the best result for enzyme activity and especially operational stability, with retention of 100% activity after eight reaction cycles [Bacillus sp. (in: Bacteria)]

Yildirim, S.; Ruinatscha, R.; Gross, R.; Wohlgemuth, R.; Kohler, H.E.; Witholt, B.; Schmid, A. Selective hydrolysis of the nitrile group of cis-dihydrodiols from aromatic nitriles (2006), J. Mol. Catal. B, 38, 76-83.
Organisms: Arabidopsis thaliana, Rhodococcus sp.
Substrates and products: cis-1,2-dihydroxy-3-cyanocyclohexa-3,5-diene + H2O -> 5,6-dihydroxycyclohexa-1,3-diene-1-carboxylic acid + NH3 [Rhodococcus sp.]; trans-3-[(5S,6R)-5,6-dihydroxycyclohexa-1,3-dienyl]-acrylonitrile + H2O -> trans-3-[(5S,6R)-5,6-dihydroxycyclohexa-1,3-dienyl]-acrylic acid + NH3 [Arabidopsis thaliana, Rhodococcus sp.]
Cloning: expression in Escherichia coli [Arabidopsis thaliana, Rhodococcus sp.]
Application: synthesis (biotransformation of trans-3-[(5S,6R)-5,6-dihydroxycyclohexa-1,3-dienyl]-acrylonitrile to trans-3-[(5S,6R)-5,6-dihydroxycyclohexa-1,3-dienyl]-acrylic acid with isolated enzyme, immobilized enzyme and with recombinant cells containing AtNIT1) [Arabidopsis thaliana, Rhodococcus sp.]
Names used: nitrilase AtNIT1 [Arabidopsis thaliana, Rhodococcus sp.]

Kamila, S.; Zhu, D.; Biehl, E.R.; Hua, L. Unexpected stereorecognition in nitrilase-catalyzed hydrolysis of beta-hydroxy nitriles (2006), Org. Lett., 8, 4429-4431.
Organisms: Bradyrhizobium japonicum, Bradyrhizobium japonicum USDA 110
Protein: USDA110 [Bradyrhizobium japonicum, Bradyrhizobium japonicum USDA 110]
Substrates and products: 3-(2,4-dichlorophenyl)-3-hydroxypropanenitrile + H2O -> (S)-3-(2,4-dichlorophenyl)-3-hydroxypropanoic acid + NH3 (nitrilase bll6402 catalyzes the enantioselective hydrolysis of aromatic beta-hydroxy nitriles to give (S)-enriched beta-hydroxy carboxylic acids with recovery of (R)-enriched beta-hydroxy nitriles) [Bradyrhizobium japonicum, Bradyrhizobium japonicum USDA 110]; 3-(2-chlorophenyl)-3-hydroxypropanenitrile + H2O -> 3-(2-chlorophenyl)-3-hydroxypropanoic acid + NH3 (nitrilase bll6402 catalyzes the enantioselective hydrolysis of aromatic beta-hydroxy nitriles to give (S)-enriched beta-hydroxy carboxylic acids with recovery of (R)-enriched beta-hydroxy nitriles) [Bradyrhizobium japonicum, Bradyrhizobium japonicum USDA 110]; 3-(4-chlorophenyl)-3-hydroxypropanenitrile + H2O -> (S)-3-(4-chlorophenyl)-3-hydroxypropanoic acid + NH3 (nitrilase bll6402 catalyzes the enantioselective hydrolysis of aromatic beta-hydroxy nitriles to give (S)-enriched beta-hydroxy carboxylic acids with recovery of (R)-enriched beta-hydroxy nitriles) [Bradyrhizobium japonicum, Bradyrhizobium japonicum USDA 110]; 3-(4-fluorophenyl)-3-hydroxypropanenitrile + H2O -> (S)-3-(4-fluorophenyl)-3-hydroxypropanoic acid + NH3 (nitrilase bll6402 catalyzes the enantioselective hydrolysis of aromatic beta-hydroxy nitriles to give (S)-enriched beta-hydroxy carboxylic acids with recovery of (R)-enriched beta-hydroxy nitriles) [Bradyrhizobium japonicum, Bradyrhizobium japonicum USDA 110]; 3-hydroxy-3-(2-methoxyphenyl)propanenitrile + H2O -> (S)-3-hydroxy-3-(2-methoxyphenyl)propanoic acid + NH3 (nitrilase bll6402 catalyzes the enantioselective hydrolysis of aromatic beta-hydroxy nitriles to give (S)-enriched beta-hydroxy carboxylic acids with recovery of (R)-enriched beta-hydroxy nitriles) [Bradyrhizobium japonicum, Bradyrhizobium japonicum USDA 110]; 3-hydroxy-3-(3-methoxyphenyl)propanenitrile + H2O -> (S)-3-hydroxy-3-(3-methoxyphenyl)propanoic acid + NH3 (nitrilase bll6402 catalyzes the enantioselective hydrolysis of aromatic beta-hydroxy nitriles to give (S)-enriched beta-hydroxy carboxylic acids with recovery of (R)-enriched beta-hydroxy nitriles) [Bradyrhizobium japonicum]; 3-hydroxy-3-(4-methoxyphenyl)propanenitrile + H2O -> (S)-3-hydroxy-3-(4-methoxyphenyl)propanoic acid + NH3 (nitrilase bll6402 catalyzes the enantioselective hydrolysis of aromatic beta-hydroxy nitriles to give (S)-enriched beta-hydroxy carboxylic acids with recovery of (R)-enriched beta-hydroxy nitriles) [Bradyrhizobium japonicum]; 3-hydroxy-3-(4-methylphenyl)propanenitrile + H2O -> (S)-3-hydroxy-3-(4-methylphenyl)propanoic acid + NH3 (nitrilase bll6402 catalyzes the enantioselective hydrolysis of aromatic beta-hydroxy nitriles to give (S)-enriched beta-hydroxy carboxylic acids with recovery of (R)-enriched beta-hydroxy nitriles) [Bradyrhizobium japonicum]; 3-hydroxy-3-phenylpropanenitrile + H2O -> (S)-3-hydroxy-3-phenylpropanoic acid + NH3 (nitrilase bll6402 catalyzes the enantioselective hydrolysis of aromatic beta-hydroxy nitriles to give (S)-enriched beta-hydroxy carboxylic acids with recovery of (R)-enriched beta-hydroxy nitriles) [Bradyrhizobium japonicum]; hydroxy(phenyl)acetonitrile + H2O -> ? (hydrolysis of alpha-hydroxynitriles is not enantioselective) [Bradyrhizobium japonicum]
Names used: nitrilase bll6402 [Bradyrhizobium japonicum]

Dixon, D.P.; Skipsey, M.; Grundy, N.M.; Edwards, R. Stress-induced protein S-glutathionylation in Arabidopsis (2005), Plant Physiol., 138, 2233-2244.
Organisms: Arabidopsis thaliana
Protein: NIT1 (P32961)
Post-translational modification: side-chain modification (under stress conditions the enzyme undergoes spontaneous thiolation with GSSG-biotin through modification of the active-site cysteines)

Fernandes, B.C.; Mateo, C.; Kiziak, C.; Chmura, A.; Wacker, J.; van Rantwijk, F.; Stolz, A.; Sheldon, R.A. Nitrile hydratase activity of a recombinant nitrilase (2006), Adv. Synth. Catal., 348, 2597-2603.
Organisms: Pseudomonas fluorescens, Pseudomonas fluorescens EBC 191
Substrates and products: (S)-2-acetoxy-2-phenylacetonitrile + H2O -> (S)-2-acetoxy-2-phenylacetic acid + (S)-2-acetoxy-2-phenylacetamide (the ratio of the nitrilase and nitrile hydratase activities of the enzyme is profoundly influenced by the electronic and steric properties of the reactant) [Pseudomonas fluorescens, Pseudomonas fluorescens EBC 191]; 2 2-phenylacetonitrile + 3 H2O -> phenylacetic acid + 2-phenylacetamide + NH3 (the ratio of the nitrilase and nitrile hydratase activities of the enzyme is profoundly influenced by the electronic and steric properties of the reactant) [Pseudomonas fluorescens, Pseudomonas fluorescens EBC 191]; 2 2-phenylpropionitrile + 3 H2O -> 2-phenylpropanoic acid + 2-phenylpropanamide + NH3 (the ratio of the nitrilase and nitrile hydratase activities of the enzyme is profoundly influenced by the electronic and steric properties of the reactant) [Pseudomonas fluorescens, Pseudomonas fluorescens EBC 191]; 2-chloro-2-phenylacetonitrile + H2O -> 2-chloro-2-phenylacetic acid + 2-chloro-2-phenylacetamide (the ratio of the nitrilase and nitrile hydratase activities of the enzyme is profoundly influenced by the electronic and steric properties of the reactant) [Pseudomonas fluorescens, Pseudomonas fluorescens EBC 191]; hydroxy(phenyl)acetonitrile + H2O -> hydroxy(phenyl)acetic acid + 2-hydroxy-2-phenylacetamide (the ratio of the nitrilase and nitrile hydratase activities of the enzyme is profoundly influenced by the electronic and steric properties of the reactant) [Pseudomonas fluorescens, Pseudomonas fluorescens EBC 191]
Names used: Nlase (shows nitrilase and nitrile hydratase activities) [Pseudomonas fluorescens]

Zhu, D.; Mukherjee, C.; Biehl, E.R.; Hua, L. Nitrilase-catalyzed selective hydrolysis of dinitriles and green access to the cyanocarboxylic acids of pharmaceutical importance (2007), Adv. Synth. Catal., 349, 1667-1670.
Organisms: Bradyrhizobium japonicum, Bradyrhizobium japonicum USDA 110
Protein: strain USDA110 [Bradyrhizobium japonicum, Bradyrhizobium japonicum USDA 110]
Substrates and products: 1,4-dicyanobutane + H2O -> hexanedioic acid + NH3 (97% yield) [Bradyrhizobium japonicum, Bradyrhizobium japonicum USDA 110]; 1,5-dicyanopentane + H2O -> heptanedioic acid + NH3 (90% yield) [Bradyrhizobium japonicum]; 1,6-dicyanohexane + H2O -> octanedioic acid + NH3 (88% yield) [Bradyrhizobium japonicum]; alpha,alpha-dimethylmalononitrile + H2O -> 2-cyano-2-methylpropanoic acid + NH3 (93% yield) [Bradyrhizobium japonicum]; decanedinitrile + H2O -> 9-cyanononanoic acid + NH3 (88% yield) [Bradyrhizobium japonicum]; fumaronitrile + H2O -> fumaric acid + NH3 (84% yield) [Bradyrhizobium japonicum, Bradyrhizobium japonicum USDA 110]; glutaronitrile + H2O -> glutaric acid + NH3 (93% yield) [Bradyrhizobium japonicum]; mandelonitrile + 2 H2O -> mandelic acid + NH3 (high activity) [Bradyrhizobium japonicum, Bradyrhizobium japonicum USDA 110]; nitrilase bll6402 effectively hydrolyzes alpha,omega-dinitriles to omega-cyanocarboxylic acids, and the selectivity is independent of the substrate chain length [Bradyrhizobium japonicum, Bradyrhizobium japonicum USDA 110]; succinonitrile + H2O -> succinic acid + NH3 (97% yield) [Bradyrhizobium japonicum, Bradyrhizobium japonicum USDA 110]
Cloning: expressed in Escherichia coli [Bradyrhizobium japonicum]
Names used: bll6402 [Bradyrhizobium japonicum]

Kaul, P.; Stolz, A.; Banerjee, U.C. Cross-linked amorphous nitrilase aggregates for enantioselective nitrile hydrolysis (2007), Adv. Synth. Catal., 349, 2167-2176.
Organisms: Alcaligenes faecalis
Protein: strain DSMZ 30030
Substrates and products: mandelonitrile + 2 H2O -> (R)-mandelic acid + NH3
KM: 6.4 mM for mandelonitrile (soluble recombinant enzyme); 8.34 mM for mandelonitrile (recombinant enzyme in cross-linked enzyme aggregates)
kcat: 0.072 s-1 for mandelonitrile (soluble recombinant enzyme); 0.083 s-1 for mandelonitrile (recombinant enzyme in cross-linked enzyme aggregates)
Molecular weight: 32000 Da (SDS-PAGE)
Thermal stability: 30-50 °C (soluble recombinant nitrilase has a half-life of 1732.5 min at 30°C and 128.3 min at 50°C)
Stability: the nitrilase activity in cross-linked enzyme aggregates is at 30°C and 60°C about 5times more stable than in soluble preparations
Cloning: expressed in Escherichia coli strain JM109
Purification: Ni-NTA column chromatography

Zhu, Q.; Fan, A.; Wang, Y.; Zhu, X.; Wang, Z.; Wu, M.; Zheng, Y. Novel sensitive high-throughput screening strategy for nitrilase-producing strains (2007), Appl. Environ. Microbiol., 73, 6053-6057.
Organisms: Bacillus subtilis, Bacillus subtilis E9, Rhodococcus equi, Rhodococcus equi CCTCC.M.205114
Substrates and products: o-hydroxy-benzonitrile + H2O -> o-hydroxy-benzoic acid + NH3 [Bacillus subtilis, Rhodococcus equi, Bacillus subtilis E9, Rhodococcus equi CCTCC.M.205114]

Kaplan, O.; Vejvoda, V.; Plihal, O.; Pompach, P.; Kavan, D.; Bojarova, P.; Bezouska, K.; Mackova, M.; Cantarella, M.; Jirku, V.; Kren, V.; Martinkova, L. Purification and characterization of a nitrilase from Aspergillus niger K10 (2006), Appl. Microbiol. Biotechnol., 73, 567-575.
Organisms: Aspergillus niger, Aspergillus niger K10
Substrates and products: (R,S)-2-phenylpropionitrile + H2O -> ? (1% activity compared to benzonitrile) [Aspergillus niger, Aspergillus niger K10]; 1,3-dicyanobenzene + H2O -> ? (8.4% activity compared to benzonitrile) [Aspergillus niger]; 1,4-dicyanobenzene + H2O -> ? (79.5% activity compared to benzonitrile) [Aspergillus niger]; 2 benzonitrile + 3 H2O -> benzoic acid + benzamide + NH3 (100% activity) [Aspergillus niger]; 2-cyanopyridine + 2 H2O -> pyridine-2-carboxylic acid + NH3 (14.2% activity compared to benzonitrile) [Aspergillus niger]; 2-phenylacetonitrile + 2 H2O -> 2-phenylacetic acid + NH3 (10.8% activity compared to benzonitrile) [Aspergillus niger]; 3-chlorobenzonitrile + H2O -> 3-chlorobenzoic acid + NH3 (41% activity compared to benzonitrile) [Aspergillus niger, Aspergillus niger K10]; 3-cyanopyridine + 2 H2O -> pyridine-3-carboxylic acid + NH3 (32.4% activity compared to benzonitrile) [Aspergillus niger]; 3-hydroxybenzonitrile + H2O -> 3-hydroxybenzoate + NH3 (8.4% activity compared to benzonitrile) [Aspergillus niger]; 3-tolunitrile + H2O -> 3-methylbenzoic acid + NH3 (5.5% activity compared to benzonitrile) [Aspergillus niger]; 4-chlorobenzonitrile + H2O -> 4-chlorobenzoate + NH3 (29.8% activity compared to benzonitrile) [Aspergillus niger]; 4-cyanopyridine + 2 H2O -> pyridine-4-carboxylic acid + NH3 (410.7% activity compared to benzonitrile) [Aspergillus niger]; 4-tolunitrile + H2O -> 4-methylbenzoic acid + NH3 (3.4% activity compared to benzonitrile) [Aspergillus niger]; butyronitrile + H2O -> butyric acid + NH3 (17.6% activity compared to benzonitrile) [Aspergillus niger, Aspergillus niger K10]; propionitrile + H2O -> propionic acid + NH3 (6.9% activity compared to benzonitrile) [Aspergillus niger, Aspergillus niger K10]; thiophen-2-acetonitrile + H2O -> thiophen-2-ylacetic acid + NH3 (56.1% activity compared to benzonitrile) [Aspergillus niger]; valeronitrile + H2O -> valeric acid + NH3 (19.6% activity compared to benzonitrile) [Aspergillus niger, Aspergillus niger K10]
Activators (+): Urea (19% increase of activity at 1% (w/v)) [Aspergillus niger]
Inhibitors (-): Ag+ (complete inhibition at 0.1 mM) [Aspergillus niger]; Al2(SO4)3 (complete inhibition at 5 mM) [Aspergillus niger]; ammonium sulfate (75% residual activity at 800 mM) [Aspergillus niger]; Benzamide (66% residual activity at 25 mM) [Aspergillus niger]; Ca2+ (96% residual activity at 5 mM) [Aspergillus niger]; Co2+ (62% residual activity at 5 mM) [Aspergillus niger]; Cr3+ (7% residual activity at 5 mM) [Aspergillus niger]; Cu2+ (1% residual activity at 0.1 mM) [Aspergillus niger]; dithiothreitol (58% residual activity at 1 mM) [Aspergillus niger]; DL-cysteine (97% residual activity at 1% (w/v)) [Aspergillus niger]; EDTA (93% residual activity at 15 mM) [Aspergillus niger]; Fe2+ (60% residual activity at 5 mM) [Aspergillus niger]; Fe3+ (71% residual activity at 5 mM) [Aspergillus niger]; H2O2 (4% residual activity at 5 mM) [Aspergillus niger]; Hg2+ (complete inhibition at 0.1 mM) [Aspergillus niger]; iodoacetamide (67% residual activity at 1 mM) [Aspergillus niger]; Mg2+ (91% residual activity at 5 mM) [Aspergillus niger]; NaN3 (88% residual activity at 5 mM) [Aspergillus niger]; Ni2+ (44% residual activity at 5 mM) [Aspergillus niger]; p-hydroxymercuribenzoate (complete inhibition at 1 mM) [Aspergillus niger]; Pb2+ (52% residual activity at 0.1 mM) [Aspergillus niger]; phenylhydrazine (43% residual activity at 1 mM) [Aspergillus niger]; Zn2+ (complete inhibition at 5 mM) [Aspergillus niger]
Specific activity: 4.9 µmol/min/mg (crude extract, at pH 8.0 and 45°C) [Aspergillus niger]; 91.6 µmol/min/mg (after 18.7fold purification, at pH 8.0 and 45°C) [Aspergillus niger]
Molecular weight: 38500 Da (SDS-PAGE, stained with Coomassie Brilliant Blue R-250) [Aspergillus niger]; 38560 Da (predicted protein size) [Aspergillus niger]; 60000 Da (SDS-PAGE, stained with silver nitrate) [Aspergillus niger]
pH optimum: 8 [Aspergillus niger]
pH range: 7.2-8.5 [Aspergillus niger]
Temperature optimum: 45 °C [Aspergillus niger]
pH stability: 5.5-10 (a sharp activity decrease is observed at slightly acidic pH values, only a trace activity being observed at pH 5.5, 70% and 17% of the activity being retained at pH 9 and 10, respectively) [Aspergillus niger]
Thermal stability: -70 °C (after five freeze-thaw cycles and subsequent storage for 5 days at -70°C, the activity of the enzyme decreases to about one-fifth of the original activity) [Aspergillus niger]; 30-55 °C (stable at 30°C, highly active at 48°C (with 92% of maximum activity), but its activity declines sharply at higher temperatures (to 53% and 19% at 50°C and 55°C, respectively), at 30°C and pH 7.2-9.0 the enzyme half-life is about 11 h, at 35°C and 40°C, the half-life decreases to 6.2 h and 2.8 h, respectively) [Aspergillus niger]
Stability: the enzyme stability is markedly improved in the presence of D-sorbitol and xylitol (20% w/v), or myo-inositol (10% w/v) [Aspergillus niger]
Purification: ammonium sulfate precipitation, Hi-Prep Sephacryl S-200 gel filtration, and Hi-Prep 16/10 Q-Sepharose column chromatography [Aspergillus niger]

Yeom, S.J.; Kim, H.J.; Lee, J.K.; Kim, D.E.; Oh, D.K. A determinant residue of substrate specificity in nitrilase from Rhodococcus rhodochrous ATCC 33278 for aliphatic and aromatic nitriles (2008), Biochem. J., 415, 401-407.
Organisms: Rhodococcus rhodochrous
Protein: strain ATCC 33278
Substrates and products: 2-cyanopyridine + 2 H2O -> 2-pyridine carboxylic acid + NH3; benzonitrile + 2 H2O -> benzoic acid + NH3; m-tolunitrile + H2O -> m-methylbenzoate + NH3
KM: 0.467 mM for m-tolunitrile (mutant enzyme Y142V); 0.493 mM for Benzonitrile (mutant enzyme Y142V); 0.612 mM for m-tolunitrile (mutant enzyme Y142A); 0.819 mM for 2-Cyanopyridine (mutant enzyme Y142A); 1.068 mM for Benzonitrile (wild type enzyme); 1.187 mM for m-tolunitrile (mutant enzyme Y142F); 1.485 mM for m-tolunitrile (mutant enzyme Y142S); 1.53 mM for 2-Cyanopyridine (wild type enzyme); 1.56 mM for 2-Cyanopyridine (mutant enzyme Y142F); 1.581 mM for Benzonitrile (mutant enzyme Y142A); 1.815 mM for Benzonitrile (mutant enzyme Y142S); 1.851 mM for m-tolunitrile (wild type enzyme); 3.449 mM for Benzonitrile (mutant enzyme Y142F); 3.752 mM for 2-Cyanopyridine (mutant enzyme Y142S)
kcat: 0.00085 s-1 for m-tolunitrile (mutant enzyme Y142V); 0.00098 s-1 for 2-Cyanopyridine (mutant enzyme Y142F); 0.00115 s-1 for Benzonitrile (mutant enzyme Y142V); 0.00119 s-1 for m-tolunitrile (mutant enzyme Y142F); 0.00131 s-1 for Benzonitrile (wild type enzyme); 0.00146 s-1 for 2-Cyanopyridine (wild type enzyme); 0.00157 s-1 for m-tolunitrile (mutant enzyme Y142A); 0.00193 s-1 for 2-Cyanopyridine (mutant enzyme Y142A); 0.00198 s-1 for m-tolunitrile (wild type enzyme); 0.0021 s-1 for Benzonitrile (mutant enzyme Y142F); 0.0024 s-1 for Benzonitrile (mutant enzyme Y142A); 0.00313 s-1 for m-tolunitrile (mutant enzyme Y142S); 0.00358 s-1 for Benzonitrile (mutant enzyme Y142S); 0.00612 s-1 for 2-Cyanopyridine (mutant enzyme Y142S)
Specific activity: 3.6 µmol/min/mg (mutant enzyme Y175A, using benzonitrile as a substrate); 5 µmol/min/mg (mutant enzyme Y175A, using m-tolunitrile as a substrate); 7 µmol/min/mg (wild type enzyme, using benzonitrile as a substrate); 7.4 µmol/min/mg (mutant enzyme K9A, using benzonitrile as a substrate); 9.2 µmol/min/mg (wild type enzyme, using 2-cyanopyridine as a substrate); 10.7 µmol/min/mg (wild type enzyme, using m-tolunitrile as a substrate); 11.6 µmol/min/mg (mutant enzyme K9A, using 2-cyanopyridine as a substrate); 13.5 µmol/min/mg (mutant enzyme Y142A, using 2-cyanopyridine as a substrate); 18.2 µmol/min/mg (mutant enzyme K9A, using m-tolunitrile as a substrate); 19.8 µmol/min/mg (mutant enzyme L79A, using benzonitrile as a substrate); 22.4 µmol/min/mg (mutant enzyme Y142A, using benzonitrile as a substrate); 25 µmol/min/mg (mutant enzyme L79A, using m-tolunitrile as a substrate); 26 µmol/min/mg (mutant enzyme Y142A, using m-tolunitrile as a substrate); 29 µmol/min/mg (mutant enzyme L79A, using 2-cyanopyridine as a substrate)
Variants: K9A (increased specific activities); L79A (increased specific activities); R129A (inactive); Y142A (mutant exhibits slightly higher kcat/Km values for aromatic nitriles and shows no activity toward aliphatic nitriles); Y142F (mutant shows slightly lower kcat/Km values compared to the wild type enzyme); Y142I (low specific activities); Y142L (low specific activities); Y142S (mutant exhibits slightly higher kcat/Km values for aromatic nitriles and shows no activity toward aliphatic nitriles); Y142V (decreased activity); Y175A (increased specific activities)
Subunits: monomer (1 * 40000, SDS-PAGE)
Molecular weight: 40000 Da (SDS-PAGE)
Cloning: expressed in Escherichia coli strain ER2566
Purification: HisTrap HP 9 column chromatography

Holtze, M.S.; Sorensen, J.; Hansen, H.C.; Aamand, J. Transformation of the herbicide 2,6-dichlorobenzonitrile to the persistent metabolite 2,6-dichlorobenzamide (BAM) by soil bacteria known to harbour nitrile hydratase or nitrilase (2006), Biodegradation, 17, 503-510.
Organisms: Pseudomonas fluorescens, Pseudomonas fluorescens 11387, Pseudomonas putida, Pseudomonas putida 11388, Rhizobium sp., Rhizobium sp. 11401
Protein: re-classified from Agrobacterium to Rhizobium [Rhizobium sp., Rhizobium sp. 11401]
Substrates and products: benzonitrile + 2 H2O -> benzoic acid + NH3 [Pseudomonas fluorescens, Pseudomonas putida, Rhizobium sp., Pseudomonas putida 11388, Pseudomonas fluorescens 11387, Rhizobium sp. 11401]

Naik, S.C.; Kaul, P.; Barse, B.; Banerjee, A.; Banerjee, U.C. Studies on the production of enantioselective nitrilase in a stirred tank bioreactor by Pseudomonas putida MTCC 5110 (2008), Biores. Technol., 99, 26-31.
Organisms: Pseudomonas putida, Pseudomonas putida MTCC 5110
Substrates and products: mandelonitrile + 2 H2O -> mandelic acid + NH3 [Pseudomonas putida, Pseudomonas putida MTCC 5110]
pH optimum: 6 [Pseudomonas putida]
Temperature optimum: 30 °C [Pseudomonas putida]

Wu, S.; Fogiel, A.J.; Petrillo, K.L.; Hann, E.C.; Mersinger, L.J.; DiCosimo, R.; OKeefe, D.P.; Ben-Bassat, A.; Payne, M.S. Protein engineering of Acidovorax facilis 72W nitrilase for bioprocess development (2007), Biotechnol. Bioeng., 97, 689-693.
Organisms: Acidovorax facilis, Acidovorax facilis 72W
Substrates and products: 3-hydroxyvaleronitrile + H2O -> 3-hydroxyvaleric acid + NH3 [Acidovorax facilis, Acidovorax facilis 72W]
Variants: F168K (2.5fold improved specific activity) [Acidovorax facilis]; F168L (2.4fold improved specific activity) [Acidovorax facilis]; F168V (2.5fold improved specific activity) [Acidovorax facilis]; F174I (1.8fold improved specific activity) [Acidovorax facilis]; T210A (7.3fold improved specific activity) [Acidovorax facilis]; T210I (1.8fold improved specific activity) [Acidovorax facilis]; Y65C (1.8fold improved specific activity) [Acidovorax facilis]
Molecular weight: 41000 Da (SDS-PAGE) [Acidovorax facilis]
Cloning: expressed in Escherichia coli [Acidovorax facilis]